dual specificity protein phosphatase 1B
KEGG ortholog K20551
Symbol: MKP2
EC: 3.1.3.16, 3.1.3.48

Pathways:
MAPK signaling pathway - plant (map04016)

Functional classification:
KEGG Orthology (KO) > Brite Hierarchies > Protein families: metabolism > Protein phosphatases and associated proteins
Enzymes > 3. Hydrolases > 3.1  Acting on ester bonds > 3.1.3  Phosphoric-monoester hydrolases > 3.1.3.16  protein-serine/threonine phosphatase
Enzymes > 3. Hydrolases > 3.1  Acting on ester bonds > 3.1.3  Phosphoric-monoester hydrolases > 3.1.3.48  protein-tyrosine-phosphatase
Protein phosphatases and associated proteins > Protein tyrosine phosphatases (PTPs) > Class I PTPs (Dual specificity phosphatases) > Atypical DSPs

Genes in model organisms:
Arabidopsis thaliana (thale cress): MKP2

Cross-references:
GO: 0008138 0004725

References:
Lee JS and Ellis BE. Arabidopsis MAPK phosphatase 2 (MKP2) positively regulates oxidative stress tolerance and inactivates the MPK3 and MPK6 MAPKs. J Biol Chem 282:25020-9 (2007) doi:10.1074/jbc.M701888200
